# nitrogen:ferricytochrome-c oxidoreductase (N2O-forming)
KEGG reaction R02804

Equation:
Nitrogen + 2 Ferricytochrome c + H2O <=> Nitrous oxide + 2 Ferrocytochrome c + 2 H+

Compounds:
  H2O (C00001, H2O)
  H+ (C00080, H)
  Ferricytochrome c (C00125, C42H44FeN8O8S2R4)
  Ferrocytochrome c (C00126, C42H44FeN8O8S2R4)
  Nitrogen (C00697, N2)
  Nitrous oxide (C00887, N2O)

Substrate-product pairs:
  Ferricytochrome c / Ferrocytochrome c (RC00016)
  Nitrogen / Nitrous oxide (RC02861)

Pathways:
  Nitrogen metabolism (map00910)
  Metabolic pathways (map01100)
  Microbial metabolism in diverse environments (map01120)
  Nitrogen cycle (map01310)

Modules:
  Denitrification, nitrate => nitrogen (M00529)

Enzymes:
  1.7.99.7 Transferred to (EC 1.7.2.4)

Orthologs:
  nitrous-oxide reductase (nosZ, K00376)

Cross-references:
  RHEA: 43111
